FBXL19 (F-box and leucine rich repeat protein 19)
Homo sapiens, PhosphoSitePlus regulatory sites

Protein type: UBIQUITIN LIGASE; Ubiquitin ligase
UniProt: Q6PCT2

Modified sites with a known effect (1):
- K240 ubiquitylation: GRERHLKkVGGDACL | function: protein degradation | process: cell motility, induced | note: increasing Rac1 stability | PMID 33053230
